IFN signaling pathway coded with identified proteins on day 7 postinfection
Pulsed Stable Isotope Labeling of Amino Acids in Cell Culture Uncovers the Dynamic Interactions between HIV-1 and the Monocyte-Derived Macrophage. Stephanie D. Kraft-Terry, et al. J Proteome Res. 2011 Jun 3;10(6):2852-2862. PMC3108467, F4

(A) IFN signaling pathway coded with identified proteins on day 7 postinfection. Gray proteins were identified but did not reach statistical significance. (B) Ingenuity Pathway Analysis highest scoring interaction network. Increased synthesis rates are indicated by increasing intensity of red; decreased synthesis rates are denoted in green.

Possible Homo sapiens genes, matched automatically to the figure's text: IFNG, PIAS1, IRF9, BAX, IFI35, IRF1, BST2, GBP1, TYMP, PAICS
